Pathway figure: Crosstalk between adipose tissue and the microbiota-gut-brain axis in metabolic diseases
Paper: Crosstalk between adipose tissue and the microbiota-gut-brain axis in metabolic diseases. Ziwei Yu, et al. Int J Biol Sci. 2022;18(4):1706-1723. PMC8898354, F3
Candidate Homo sapiens genes, from OCR of the figure and alias matching: LEPR, DNMT1, ARC
Candidate Mus musculus genes, from OCR of the figure and alias matching: Lepr, Dnmt1, Arc, fa

Caption: The interaction between white adipose tissue (WAT) and the MGBA. In GF mice, excessive release of fasting-induced adipocyte factor (Fiaf) from the microbiota leads to the rapid production of visceral WAT (vWAT) . In HFD mice, the increasing intestinal omega‑6/omega-3 fatty acid (FA) ratio often directly affects the arcuate nucleus (ARC) and the ventromedial hypothalamic nucleus (VMN), promoting fat accumulation in WAT ,. Significantly, leptin released by WAT can regulate the output of the autonomic nerve system via acting on the hypothalamus. In addition to directly passing through the blood brain barrier (BBB), peripheral leptin has also been reported to bind to leptin receptors (lepR) on the presynaptic membrane of sensory neurons in WAT to connect with relevant encephalic regions ,. Exogenous LGG has also been proven to regulate the composition of intestinal microbiota and WAT‑derived leptin resistance by promoting hypothalamic cytokine signaling-3, which reveals the potential of WAT as a medium to contact with components within the MGBA . Interestingly, the other WAT‑derived adipokines, such as adiponectin and resistin also interact with the metabolic homeostasis of the gut and brain, the molecular mechanism of the former is associated with the DNMT1 and DNMT3a genes located around their DNA promoters ,. In addition, adipose tissue-derived mesenchymal stem cells (ADSCs) originating from WAT play a unique role in interacting with the MGBA. Not only could they protect intestinal mucosa against inflammatory injuries by rebalancing the T cell repertoire and activating noncanonical Wnt signal pathways , but also can regulate inflammation in the central nervous system (CNS) through the brain-derived neurotrophic factor (BDNF)-tropomyosin related kinase B (TrkB) pathway or by upregulating Nrf2/HO-1 signaling . Interestingly, these latter two central pathways have also been reported to maintain intestinal metabolic homeostasis -.
